A4galt, alpha 1,4-galactosyltransferase (Rattus norvegicus)
===========================================================

Lipid-related gene in the LIPID MAPS Proteome Database (LMP012683). Gene ID 63888. UniProt Q9JI93.

Synonyms: Gb3;
Map Location: 7q34
EC Number: 2.4.1.228
Summary: transfers a UDP-sugar in an alpha1, 4-linkage to a beta-linked Gal found in mucin [RGD, Feb 2006]
Catalytic Activity: UDP-alpha-D-galactose + beta-D-galactosyl- (1->4)-D-glucosyl-(1<->1)-ceramide = UDP + alpha-D-galactosyl- (1->4)-beta-D-galactosyl-(1->4)-D-glucosyl-(1<->1)-ceramide
Function: Necessary for the biosynthesis of the Pk antigen of blood histogroup P. Catalyzes the transfer of galactose to lactosylceramide and galactosylceramide. Necessary for the synthesis of the receptor for bacterial verotoxins
Pathway: Protein modification; protein glycosylation.
Similarity: Belongs to the glycosyltransferase 32 family
Subcellular Location: Golgi apparatus membrane ; Single-pass type II membrane protein .
Tissue Specificity: Ubiquitous. Highly expressed in kidney, mesenteric lymph node, spleen and brain
KEGG pathways: Glycosphingolipid biosynthesis - globo series; Glycosphingolipid biosynthesis, globo-series, LacCer => Gb4Cer; Metabolic pathways
GO function: galactosyltransferase activity (ISS); lactosylceramide 4-alpha-galactosyltransferase activity (IEA); toxic substance binding (IEA)
GO process: globoside biosynthetic process (IEA); plasma membrane organization (IEA); protein glycosylation (IEA)
GO component: Golgi apparatus (IEA); extracellular vesicular exosome (IEA); integral component of membrane (IEA)
Domains: Alpha 1,4-glycosyltransferase domain; Glycosyltransferase, DXD sugar-binding motif; Nucleotide-diphospho-sugar transferases